Six important signaling networks of osteoblast differentiation
Signaling and transcriptional regulation in osteoblast commitment and differentiation. Wei Huang, et al. Front Biosci. ;12:3068-3092. PMC3571113, Figure 1

Six important signaling networks of osteoblast differentiation. Binding of Wnt to the FZD receptor induces ß-catenin accumulation, which translocates to the nucleus to activate target gene transcription. Several transcription factors have been found crucial for osteoblast differentiation downstream of this signaling pathway, such as Runx2, Osterix, and ATF4. They are essential for differentiation of mesenchymal stem cells into differentiated osteoblasts and also function in the transcription of osteoclast-specific genes. The dotted lines indicate that the physiological function or the stage at which the factor mainly works remains to be proven.

Possible Homo sapiens genes, matched automatically to the figure's text: FGF2, SOST, BMP2, LRP5, ELDR, APC, DLX5, CAT, JUNB, RUNX2, SATB2, ATF4, RHOA, EPHB4
